Regulation of neurogenesis enabled by tanc2a and tanc2b Drer
GO-CAM causal activity model. Organism: Danio rerio.

Activities:
1. activity of tanc2a [PMID 36534563]
   is causally upstream of or within regulation of neurogenesis [PMID 36534563]

2. activity of tanc2b [PMID 36534563]
   is causally upstream of or within regulation of neurogenesis [PMID 36534563]

3. activity of tanc2a [PMID 36534563]
   is causally upstream of or within sleep [PMID 36534563]

4. activity of tanc2b [PMID 36534563]
   is causally upstream of or within sleep [PMID 36534563]

5. activity of tanc2a [PMID 36534563]
   is causally upstream of or within behavioral fear response [PMID 36534563]

6. activity of tanc2b [PMID 36534563]
   is causally upstream of or within behavioral fear response [PMID 36534563]

7. activity of tanc2a [PMID 36534563]
   is causally upstream of or within aggressive behavior [PMID 36534563]

8. activity of tanc2b [PMID 36534563]
   is causally upstream of or within aggressive behavior [PMID 36534563]

9. activity of tanc2a [PMID 36534563]
   is causally upstream of or within social behavior [PMID 36534563]

10. activity of tanc2b [PMID 36534563]
   is causally upstream of or within social behavior [PMID 36534563]

Gene products: tanc2a, tanc2b